Vibert2017 - Tcell proliferation model (BioModels MODEL2003170002)

model allows us to infer proliferation rates and cell cycle phase durations from complex experimental 5-ethynyl-2'-deoxyuridine (EdU) data, revealing T cell proliferation heterogeneity and specific signatures. Model is encoded by Matthew Maire and submitted in BioModels by Krishna Kumar Tiwari.
Publication: Modelling T cell proliferation: Dynamics heterogeneity depending on cell differentiation, age, and genetic background. | Vibert J, Thomas-Vaslin V | PLoS computational biology , 3/ 2017 , Volume 13 , Issue 3 , pages: e1005417 , PubMed ID: 28288157 | Sorbonne Universit├ęs, UPMC Univ Paris 06, INSERM, Immunology-Immunopathology-Immunotherapy (I3) UMRS959; Paris, France. | Cell proliferation is the common characteristic of all biological systems. The immune system insures the maintenance of body integrity on the basis of a continuous production of diversified T lymphocytes in the thymus. This involves processes of proliferation, differentiation, selection, death and migration of lymphocytes to peripheral tissues, where proliferation also occurs upon antigen recognition. Quantification of cell proliferation dynamics requires specific experimental methods and mathematical modelling. Here, we assess the impact of genetics and aging on the immune system by investigating the dynamics of proliferation of T lymphocytes across their differentiation through thymus and spleen in mice. Our investigation is based on single-cell multicolour flow cytometry analysis revealing the active incorporation of a thymidine analogue during S phase after pulse-chase-pulse experiments in vivo, versus cell DNA content. A generic mathematical model of state transition simulates through Ordinary Differential Equations (ODEs) the evolution of single cell behaviour during various durations of labelling. It allows us to fit our data, to deduce proliferation rates and estimate cell cycle durations in sub-populations. Our model is simple and flexible and is validated with other durations of pulse/chase experiments. Our results reveal that T cell proliferation is highly heterogeneous but with a specific "signature" that depends upon genetic origins, is specific to cell differentiation stages in thymus and spleen and is altered with age. In conclusion, our model allows us to infer proliferation rates and cell cycle phase durations from complex experimental 5-ethynyl-2'-deoxyuridine (EdU) data, revealing T cell proliferation heterogeneity and specific signatures.

Format: SBML (L2V4)

Annotations: isDescribedBy (1 statement); PubMed 28288157; hasProperty (1 statement); Mathematical Modelling Ontology Ordinary differential equation model